# AT2G01900, DNAse I-like superfamily protein (Arabidopsis thaliana)

Lipid-related gene in the LIPID MAPS Proteome Database (LMP010151). Gene ID 814721. UniProt Q9SIS4.

Synonyms: T23K3.9; T23K3_9
GO process: phosphatidylinositol dephosphorylation (IEA)
Domains: Endonuclease/exonuclease/phosphatase; Inositol polyphosphate-related phosphatase